Fibroblast module (part 2 of 2)
AsthmaMap. Organism: Homo sapiens.

300. JNK pathway [Fibroblast:cytosol] -> MAPK10;MAPK8; MAPK9 [Fibroblast:cytosol]
301. TNC [Fibroblast:extracellular] -> Cell adhesion [Fibroblast:membrane]
302. Cell adhesion [Fibroblast:membrane] -> Fibrosis [Fibroblast:extracellular]
303. Cell adhesion [Fibroblast:membrane] -> Inflammation in asthma [Fibroblast:extracellular]
304. THBS2 [Fibroblast:extracellular] -> Cell migration [Fibroblast:extracellular]
305. IL11 [Fibroblast:extracellular] -> Th1/Th2 cell imbalance in favor of Th2 cells [Fibroblast:extracellular]
306. PTMs in IL-17-induced CIKS-dependent MAPK signaling pathways [Fibroblast:cytosol] -> MAPK10;MAPK8; MAPK9 [Fibroblast:cytosol]
307. PTMs in IL-17-induced CIKS-dependent MAPK signaling pathways [Fibroblast:cytosol] -> MAPK14;MAPK11; MAPK13;MAPK12 [Fibroblast:cytosol]
308. TRAF6 [Fibroblast:cytosol] -> IKBKG [Fibroblast:cytosol]
309. TRAF6 [Fibroblast:cytosol] -> MAP3K7 [Fibroblast:cytosol]
310. TRAF6 [Fibroblast:cytosol] -> MAP3K3 [Fibroblast:cytosol]
311. TRAF6 [Fibroblast:cytosol] -> TAB1 [Fibroblast:cytosol]
312. TRAF6 [Fibroblast:cytosol] -> TAB2 [Fibroblast:cytosol]
313. TRAF6 [Fibroblast:cytosol] -> UBB;UBC [Fibroblast:cytosol]
314. TRAF6 [Fibroblast:cytosol] -> MAP3K14 [Fibroblast:cytosol]
315. TAB2 [Fibroblast:cytosol] -> TAB1 [Fibroblast:cytosol]
316. TAB2 [Fibroblast:cytosol] -> MAP3K7 [Fibroblast:cytosol]
317. UBB;UBC [Fibroblast:cytosol] -> IKBKG [Fibroblast:cytosol]
318. UBB;UBC [Fibroblast:cytosol] -> TAB2 [Fibroblast:cytosol]
319. UBB;UBC [Fibroblast:cytosol] -> MAP3K7 [Fibroblast:cytosol]
320. UBB;UBC [Fibroblast:cytosol] -> TRAF6 [Fibroblast:cytosol]
321. UBB;UBC [Fibroblast:cytosol] -> TRAF3IP2 [Fibroblast:cytosol]
322. UBB;UBC [Fibroblast:cytosol] -> NFKBIA;NFKBIB; NFKBIE [Fibroblast:nucleus]
323. TRAF2 [Fibroblast:cytosol] -> MAPK activation [Fibroblast:cytosol]
324. TRAF2 [Fibroblast:cytosol] -> PTMs in IL-17-induced CIKS-independent singaling pathway [Fibroblast:cytosol]
325. TRAF2 [Fibroblast:cytosol] -> SRSF1 [Fibroblast:cytosol]
326. MAPK activation [Fibroblast:cytosol] -> MAPK1; MAPK3 [Fibroblast:cytosol]
327. MAPK activation [Fibroblast:cytosol] -> MAPK10;MAPK8; MAPK9 [Fibroblast:cytosol]
328. MAPK activation [Fibroblast:cytosol] -> MAPK14;MAPK11; MAPK13;MAPK12 [Fibroblast:cytosol]
329. PTMs in IL-17-induced CIKS-independent singaling pathway [Fibroblast:cytosol] -> MAPK1; MAPK3 [Fibroblast:cytosol]
330. PTMs in IL-17-induced CIKS-independent singaling pathway [Fibroblast:cytosol] -> CEBPB [Fibroblast:nucleus]
331. PTMs in IL-17-induced CIKS-independent singaling pathway [Fibroblast:cytosol] -> RELA;REL;NFKB1; RELB;NFKB2 [Fibroblast:nucleus]
332. PTMs in IL-17-induced CIKS-independent singaling pathway [Fibroblast:cytosol] -> FOS;ATF2;FOSB;J UN;FOSL1;JUND; FOSL2;JUNB [Fibroblast:nucleus]
333. SRSF1 [Fibroblast:cytosol] -> mRNA stabilization [Fibroblast:cytosol]
334. TRAF5 [Fibroblast:cytosol] -> MAPK activation [Fibroblast:cytosol]
335. TRAF5 [Fibroblast:cytosol] -> SRSF1 [Fibroblast:cytosol]
336. IKBKE [Fibroblast:cytosol] -> TRAF3IP2 [Fibroblast:cytosol]
337. IKBKE [Fibroblast:cytosol] -> TRAF2 [Fibroblast:cytosol]
338. TRAF4 [Fibroblast:cytosol] -> TRAF6 [Fibroblast:cytosol]
339. JAK1 [Fibroblast:cytosol] -> STAT1 [Fibroblast:nucleus]
340. JAK1 [Fibroblast:cytosol] -> STAT3 [Fibroblast:nucleus]
341. JAK1 [Fibroblast:cytosol] -> STAT5A; STAT5B [Fibroblast:nucleus]
342. JAK1 [Fibroblast:cytosol] -> STAT6 [Fibroblast:nucleus]
343. JAK1 [Fibroblast:cytosol] -> IRS1 [Fibroblast:cytosol]
344. JAK1 [Fibroblast:cytosol] -> IRS2 [Fibroblast:cytosol]
345. JAK1 [Fibroblast:cytosol] -> PTPN11 [Fibroblast:cytosol]
346. JAK1 [Fibroblast:cytosol] -> PIK3R2;PIK3R1; PIK3R3 [Fibroblast:cytosol]
347. JAK1 [Fibroblast:cytosol] -> STAT2 [Fibroblast:cytosol]
348. JAK1 [Fibroblast:cytosol] -> RAF1 [Fibroblast:cytosol]
349. STAT1 [Fibroblast:nucleus] -> MAP3K8 [Fibroblast:cytosol]
350. STAT1 [Fibroblast:nucleus] -> ALOX15 [Fibroblast:cytosol]
351. STAT6 [Fibroblast:nucleus] -> SPRR2B [Fibroblast:cytosol]
352. STAT6 [Fibroblast:nucleus] -> SCGB3A1 [Fibroblast:cytosol]
353. STAT6 [Fibroblast:nucleus] -> TGFB1 [Fibroblast:extracellular]
354. STAT6 [Fibroblast:nucleus] -> COL1A1; COL1A2 [Fibroblast:cytosol]
355. STAT6 [Fibroblast:nucleus] -> SOCS1 [Fibroblast:nucleus]
356. STAT6 [Fibroblast:nucleus] -> ARG1 [Fibroblast:cytosol]
357. STAT6 [Fibroblast:nucleus] -> CCL17 [Fibroblast:cytosol]
358. STAT6 [Fibroblast:nucleus] -> CCL2 [Fibroblast:cytosol]
359. STAT6 [Fibroblast:nucleus] -> CCL23 [Fibroblast:cytosol]
360. STAT6 [Fibroblast:nucleus] -> FCER2 [Fibroblast:cytosol]
361. STAT6 [Fibroblast:nucleus] -> Chitinase 3L3 [Fibroblast:cytosol]
362. STAT6 [Fibroblast:nucleus] -> CCL11 [Fibroblast:cytosol]
363. STAT6 [Fibroblast:nucleus] -> CCL26 [Fibroblast:cytosol]
364. STAT6 [Fibroblast:nucleus] -> FOXJ1 [Fibroblast:cytosol]
365. STAT6 [Fibroblast:nucleus] -> HSD3B1 [Fibroblast:cytosol]
366. STAT6 [Fibroblast:nucleus] -> IGHE [Fibroblast:cytosol]
367. STAT6 [Fibroblast:nucleus] -> IGHG4 [Fibroblast:cytosol]
368. STAT6 [Fibroblast:nucleus] -> IL13RA2 [Fibroblast:membrane]
369. STAT6 [Fibroblast:nucleus] -> IL1RN [Fibroblast:cytosol]
370. STAT6 [Fibroblast:nucleus] -> RETNLB [Fibroblast:cytosol]
371. STAT6 [Fibroblast:nucleus] -> SERPINB3 [Fibroblast:cytosol]
372. STAT6 [Fibroblast:nucleus] -> SERPINB4 [Fibroblast:cytosol]
373. SPRR2B [Fibroblast:cytosol] -> Inflammation [Fibroblast:cytosol]
374. SCGB3A1 [Fibroblast:cytosol] -> Inflammation [Fibroblast:cytosol]
375. SOCS1 [Fibroblast:nucleus] -> JAK1 [Fibroblast:cytosol]
376. SOCS1 [Fibroblast:nucleus] -> JAK2 [Fibroblast:cytosol]
377. SOCS1 [Fibroblast:nucleus] -> TYK2 [Fibroblast:cytosol]
378. JAK2 [Fibroblast:cytosol] -> STAT1 [Fibroblast:nucleus]
379. JAK2 [Fibroblast:cytosol] -> STAT3 [Fibroblast:nucleus]
380. JAK2 [Fibroblast:cytosol] -> STAT5A; STAT5B [Fibroblast:nucleus]
381. JAK2 [Fibroblast:cytosol] -> STAT6 [Fibroblast:nucleus]
382. JAK2 [Fibroblast:cytosol] -> IRS1 [Fibroblast:cytosol]
383. JAK2 [Fibroblast:cytosol] -> IRS2 [Fibroblast:cytosol]
384. JAK2 [Fibroblast:cytosol] -> PLCG1 [Fibroblast:cytosol]
385. JAK2 [Fibroblast:cytosol] -> MAPK1; MAPK3 [Fibroblast:cytosol]
386. JAK2 [Fibroblast:cytosol] -> PIK3R2;PIK3R1; PIK3R3 [Fibroblast:cytosol]
387. JAK2 [Fibroblast:cytosol] -> STAT2 [Fibroblast:cytosol]
388. JAK2 [Fibroblast:cytosol] -> STAT4 [Fibroblast:nucleus]
389. JAK2 [Fibroblast:cytosol] -> RAF1 [Fibroblast:cytosol]
390. IRS1 [Fibroblast:cytosol] -> GRB2 [Fibroblast:cytosol]
391. IRS1 [Fibroblast:cytosol] -> PIK3R2;PIK3R1; PIK3R3 [Fibroblast:cytosol]
392. GRB2 [Fibroblast:cytosol] -> SOS1;SOS2 [Fibroblast:cytosol]
393. SOS1;SOS2 [Fibroblast:cytosol] -> HRAS [Fibroblast:cytosol]
394. PIK3R2;PIK3R1; PIK3R3 [Fibroblast:cytosol] -> PIK3CB;PIK3CD; PIK3CA [Fibroblast:cytosol]
395. IRS2 [Fibroblast:cytosol] -> PIK3R2;PIK3R1; PIK3R3 [Fibroblast:cytosol]
396. PLCG1 [Fibroblast:cytosol] -> 1,2-Diacyglycerol [Fibroblast:cytosol]
397. PLCG1 [Fibroblast:cytosol] -> IP3 [Fibroblast:cytosol]
398. PLCG1 [Fibroblast:cytosol] -> IRS2 [Fibroblast:cytosol]
399. 1,2-Diacyglycerol [Fibroblast:cytosol] -> PRKCA;PRKCG;PRKD1;PRKCI; PRKD3;PRKD2;PRKCD;PRKCE; PRKCZ;PRKCH;PRKCB;PRKCQ [Fibroblast:cytosol]
400. IP3 [Fibroblast:cytosol] -> ITPR1;ITPR2; ITPR3 [Fibroblast:endoplasmic reticulum]
401. ITPR1;ITPR2; ITPR3 [Fibroblast:endoplasmic reticulum] -> Ca('2+) [Fibroblast:cytosol]
402. Ca('2+) [Fibroblast:cytosol] -> CALM1;CALM2; CALM3 [Fibroblast:cytosol]
403. Ca('2+) [Fibroblast:cytosol] -> SYK [Fibroblast:cytosol]
404. CALM1;CALM2; CALM3 [Fibroblast:cytosol] -> ADCY9;ADCY5;ADCY2; ADCY7;ADCY3;ADCY1; ADCY4;ADCY6;ADCY8 [Fibroblast:cytosol]
405. CALM1;CALM2; CALM3 [Fibroblast:cytosol] -> CAMK2A;CAMK2B; CAMK2D;CAMK2G [Fibroblast:cytosol]
406. CALM1;CALM2; CALM3 [Fibroblast:cytosol] -> NOS3 [Fibroblast:cytosol]
407. CALM1;CALM2; CALM3 [Fibroblast:cytosol] -> NOS1 [Fibroblast:cytosol]
408. ADCY9;ADCY5;ADCY2; ADCY7;ADCY3;ADCY1; ADCY4;ADCY6;ADCY8 [Fibroblast:cytosol] -> Cyclic AMP [Fibroblast:cytosol]
409. ADCY9;ADCY5;ADCY2; ADCY7;ADCY3;ADCY1; ADCY4;ADCY6;ADCY8 [Fibroblast:cytosol] -> Pyrophosphate [Fibroblast:cytosol]
410. Cyclic AMP [Fibroblast:cytosol] -> Inhibition of oxygen and reactive oxygen species production [Fibroblast:cytosol]
411. Cyclic AMP [Fibroblast:cytosol] -> SYK [Fibroblast:cytosol]
412. Cyclic AMP [Fibroblast:cytosol] -> RAPGEF3 [Fibroblast:cytosol]
413. SYK [Fibroblast:cytosol] -> Fc gamma R-mediated phagocytosis in macrophages [Fibroblast:cytosol]
414. SYK [Fibroblast:cytosol] -> Phagocytosis [Fibroblast:cytosol]
415. Fc gamma R-mediated phagocytosis in macrophages [Fibroblast:cytosol] -> PIK3ACA [Fibroblast:cytosol]
416. Fc gamma R-mediated phagocytosis in macrophages [Fibroblast:cytosol] -> RAC1 [Fibroblast:cytosol]
417. Fc gamma R-mediated phagocytosis in macrophages [Fibroblast:cytosol] -> SYK [Fibroblast:cytosol]
418. PIK3ACA [Fibroblast:cytosol] -> Phagocytosis [Fibroblast:cytosol]
419. RAC1 [Fibroblast:cytosol] -> Phagocytosis [Fibroblast:cytosol]
420. RAPGEF3 [Fibroblast:cytosol] -> RAP1A [Fibroblast:cytosol]
421. CAMK2A;CAMK2B; CAMK2D;CAMK2G [Fibroblast:cytosol] -> NOS3 [Fibroblast:cytosol]
422. NOS3 [Fibroblast:cytosol] -> Bacterial activity [Fibroblast:cytosol]
423. NOS3 [Fibroblast:cytosol] -> L-Citrulline [Fibroblast:cytosol]
424. NOS3 [Fibroblast:cytosol] -> NO [Fibroblast:cytosol]
425. NOS1 [Fibroblast:cytosol] -> L-Citrulline [Fibroblast:cytosol]
426. NOS1 [Fibroblast:cytosol] -> NO [Fibroblast:cytosol]
427. TYK2 [Fibroblast:cytosol] -> STAT1 [Fibroblast:nucleus]
428. TYK2 [Fibroblast:cytosol] -> STAT3 [Fibroblast:nucleus]
429. TYK2 [Fibroblast:cytosol] -> STAT5A; STAT5B [Fibroblast:nucleus]
430. TYK2 [Fibroblast:cytosol] -> IRS1 [Fibroblast:cytosol]
431. TYK2 [Fibroblast:cytosol] -> IRS2 [Fibroblast:cytosol]
432. TYK2 [Fibroblast:cytosol] -> STAT2 [Fibroblast:cytosol]
433. TYK2 [Fibroblast:cytosol] -> STAT4 [Fibroblast:nucleus]
434. ARG1 [Fibroblast:cytosol] -> L-Ornithine [Fibroblast:cytosol]
435. ARG1 [Fibroblast:cytosol] -> Urea [Fibroblast:cytosol]
436. L-Ornithine [Fibroblast:cytosol] -> HCO(,3)('-) [Fibroblast:cytosol]
437. L-Ornithine [Fibroblast:cytosol] -> Putrescine [Fibroblast:cytosol]
438. CCL17 [Fibroblast:cytosol] -> Inflammation [Fibroblast:cytosol]
439. CCL23 [Fibroblast:cytosol] -> Inflammation [Fibroblast:cytosol]
440. FCER2 [Fibroblast:cytosol] -> Inflammation [Fibroblast:cytosol]
441. CCL11 [Fibroblast:cytosol] -> Inflammation [Fibroblast:cytosol]
442. CCL26 [Fibroblast:cytosol] -> Inflammation [Fibroblast:cytosol]
443. HSD3B1 [Fibroblast:cytosol] -> Steroid Hormone synthesis [Fibroblast:cytosol]
444. IGHG4 [Fibroblast:cytosol] -> Inflammation [Fibroblast:cytosol]
445. IL13RA2 [Fibroblast:membrane] -> IL13 [Fibroblast:extracellular]
446. IL13 [Fibroblast:extracellular] -> IL4R;IL13RA1 [Fibroblast:membrane]
447. IL13 [Fibroblast:extracellular] -> NOS2 [Fibroblast:cytosol]
448. IL13 [Fibroblast:extracellular] -> ODC1 [Fibroblast:nucleus]
449. IL13 [Fibroblast:extracellular] -> PTGS1 [Fibroblast:cytosol]
450. IL13 [Fibroblast:extracellular] -> PTGS2 [Fibroblast:cytosol]
451. IL13 [Fibroblast:extracellular] -> IL2RG;IL4R; IL13RA1 [Fibroblast:cytosol]
452. IL13 [Fibroblast:extracellular] -> MMP2 [Fibroblast:cytosol]
453. IL13 [Fibroblast:extracellular] -> PDGFA [Fibroblast:cytosol]
454. IL4R;IL13RA1 [Fibroblast:membrane] -> JAK1 [Fibroblast:cytosol]
455. IL4R;IL13RA1 [Fibroblast:membrane] -> JAK2 [Fibroblast:cytosol]
456. IL4R;IL13RA1 [Fibroblast:membrane] -> TYK2 [Fibroblast:cytosol]
457. IL4R;IL13RA1 [Fibroblast:membrane] -> PTPN11 [Fibroblast:cytosol]
458. PTPN11 [Fibroblast:cytosol] -> GRB2 [Fibroblast:cytosol]
459. PDGFA [Fibroblast:cytosol] -> PDGFRA [Fibroblast:cytosol]
460. IL1RN [Fibroblast:cytosol] -> Inflammation [Fibroblast:cytosol]
461. RETNLB [Fibroblast:cytosol] -> Myofibroblast differentiation [Fibroblast:cytosol]
462. SERPINB3 [Fibroblast:cytosol] -> Inflammation [Fibroblast:cytosol]
463. SERPINB4 [Fibroblast:cytosol] -> Inflammation [Fibroblast:cytosol]
464. TRAF3 [Fibroblast:cytosol] -> IL17RA [Fibroblast:membrane]
465. TRAF3 [Fibroblast:cytosol] -> IL17RC [Fibroblast:membrane]
466. JAK3 [Fibroblast:cytosol] -> STAT3 [Fibroblast:nucleus]
467. MMP1 [Fibroblast:extracellular] -> Bone destruction [Fibroblast:extracellular]
468. MMP9 [Fibroblast:extracellular] -> Bone destruction [Fibroblast:extracellular]
469. MMP3 [Fibroblast:extracellular] -> Bone destruction [Fibroblast:extracellular]
470. IL1R1 [Fibroblast:membrane] -> Interleukins-induced inflammatory response in asthmatic airway fibroblast [Fibroblast:cytosol]
471. Interleukins-induced inflammatory response in asthmatic airway fibroblast [Fibroblast:cytosol] -> RELA;REL;NFKB1; RELB;NFKB2 [Fibroblast:nucleus]
472. Leukotriene B4 [Fibroblast:extracellular] -> LTB4R [Fibroblast:membrane]
473. Leukotriene B4 [Fibroblast:extracellular] -> LTB4R2 [Fibroblast:membrane]
474. LTB4R [Fibroblast:membrane] -> GNA15 [Fibroblast:cytosol]
475. LTB4R [Fibroblast:membrane] -> GNAI1;GNAI2; GNAI3;GNAO1; GNAZ [Fibroblast:cytosol]
476. LTB4R [Fibroblast:membrane] -> GNA11; GNAQ [Fibroblast:cytosol]
477. LTB4R [Fibroblast:membrane] -> PIK3ACA [Fibroblast:cytosol]
478. GNA15 [Fibroblast:cytosol] -> PLCB3;PLCB4; PLCB2;PLCB1 [Fibroblast:cytosol]
479. PLCB3;PLCB4; PLCB2;PLCB1 [Fibroblast:cytosol] -> 1,2-Diacyglycerol [Fibroblast:cytosol]
480. PLCB3;PLCB4; PLCB2;PLCB1 [Fibroblast:cytosol] -> IP3 [Fibroblast:cytosol]
481. GNAI1;GNAI2; GNAI3;GNAO1; GNAZ [Fibroblast:cytosol] -> G-protein-mediated ERK signaling [Fibroblast:cytosol]
482. GNAI1;GNAI2; GNAI3;GNAO1; GNAZ [Fibroblast:cytosol] -> GNB1;GNB2;GNB3;GNB4; GNB5;GNG10;GNG11; GNG12;GNG13;GNG2; GNG3;GNG4;GNG5;GNG7; GNG8;GNGT1;GNGT2 [Fibroblast:cytosol]
483. GNAI1;GNAI2; GNAI3;GNAO1; GNAZ [Fibroblast:cytosol] -> ADCY9;ADCY5;ADCY2; ADCY7;ADCY3;ADCY1; ADCY4;ADCY6;ADCY8 [Fibroblast:cytosol]
484. G-protein-mediated ERK signaling [Fibroblast:cytosol] -> HRAS [Fibroblast:cytosol]
485. GNB1;GNB2;GNB3;GNB4; GNB5;GNG10;GNG11; GNG12;GNG13;GNG2; GNG3;GNG4;GNG5;GNG7; GNG8;GNGT1;GNGT2 [Fibroblast:cytosol] -> G-protein-mediated ERK signaling [Fibroblast:cytosol]
486. GNB1;GNB2;GNB3;GNB4; GNB5;GNG10;GNG11; GNG12;GNG13;GNG2; GNG3;GNG4;GNG5;GNG7; GNG8;GNGT1;GNGT2 [Fibroblast:cytosol] -> PIK3CG [Fibroblast:cytosol]
487. GNB1;GNB2;GNB3;GNB4; GNB5;GNG10;GNG11; GNG12;GNG13;GNG2; GNG3;GNG4;GNG5;GNG7; GNG8;GNGT1;GNGT2 [Fibroblast:cytosol] -> PIK3R5 [Fibroblast:cytosol]
488. GNB1;GNB2;GNB3;GNB4; GNB5;GNG10;GNG11; GNG12;GNG13;GNG2; GNG3;GNG4;GNG5;GNG7; GNG8;GNGT1;GNGT2 [Fibroblast:cytosol] -> PLCB3;PLCB4; PLCB2;PLCB1 [Fibroblast:cytosol]
489. PIK3CG [Fibroblast:cytosol] -> PtdIns(3,4,5)P3 [Fibroblast:cytosol]
490. PIK3R5 [Fibroblast:cytosol] -> PIK3CG [Fibroblast:cytosol]
491. GNA11; GNAQ [Fibroblast:cytosol] -> G-protein-mediated ERK signaling [Fibroblast:cytosol]
492. GNA11; GNAQ [Fibroblast:cytosol] -> PLCB3;PLCB4; PLCB2;PLCB1 [Fibroblast:cytosol]
493. LTB4R2 [Fibroblast:membrane] -> GNAI1;GNAI2; GNAI3;GNAO1; GNAZ [Fibroblast:cytosol]
494. TNF [Fibroblast:extracellular] -> IL33 [Fibroblast:extracellular]
495. TNF [Fibroblast:extracellular] -> NGF [Fibroblast:extracellular]
496. TNF [Fibroblast:extracellular] -> TNFRSF1A [Fibroblast:membrane]
497. TNF [Fibroblast:extracellular] -> BGN [Fibroblast:cytosol]
498. TNF [Fibroblast:extracellular] -> DCN [Fibroblast:extracellular]
499. TNF [Fibroblast:extracellular] -> ETS1 [Fibroblast:nucleus]
500. TNF [Fibroblast:extracellular] -> COL1A1; COL1A2 [Fibroblast:cytosol]
501. IL33 [Fibroblast:extracellular] -> Th1/Th2 cell imbalance in favor of Th2 cells [Fibroblast:extracellular]
502. NGF [Fibroblast:extracellular] -> Inflammation in asthma [Fibroblast:extracellular]
503. TNFRSF1A [Fibroblast:membrane] -> TNFR1 signaling pathway [Fibroblast:cytosol]
504. TNFRSF1A [Fibroblast:membrane] -> NSMAF [Fibroblast:cytosol]
505. TNFRSF1A [Fibroblast:membrane] -> GRB2 [Fibroblast:membrane]
506. TNFR1 signaling pathway [Fibroblast:cytosol] -> RELA;REL;NFKB1; RELB;NFKB2 [Fibroblast:nucleus]
507. ETS1 [Fibroblast:nucleus] -> MMP9 [Fibroblast:cytosol]
508. ETS1 [Fibroblast:nucleus] -> TNC [Fibroblast:extracellular]
509. EDN1 [Fibroblast:extracellular] -> EDNRA [Fibroblast:membrane]
510. EDNRA [Fibroblast:membrane] -> IL11 [Fibroblast:extracellular]
511. EDNRA [Fibroblast:membrane] -> IL6 [Fibroblast:extracellular]
512. TGFB3 [Fibroblast:extracellular] -> MMP1 [Fibroblast:cytosol]
513. TGFB3 [Fibroblast:extracellular] -> TIMP1 [Fibroblast:cytosol]
514. TGFB3 [Fibroblast:extracellular] -> KIAA1731NL; TIMP2 [Fibroblast:cytosol]
515. TGFB2 [Fibroblast:extracellular] -> COL3A1 [Fibroblast:cytosol]
516. TGFB2 [Fibroblast:extracellular] -> IL11 [Fibroblast:extracellular]
517. IL4 [Fibroblast:extracellular] -> PTGS1 [Fibroblast:cytosol]
518. IL4 [Fibroblast:extracellular] -> PTGS2 [Fibroblast:cytosol]
519. IL4 [Fibroblast:extracellular] -> COL3A1 [Fibroblast:cytosol]
520. IL4 [Fibroblast:extracellular] -> IL2RG;IL4R; IL13RA1 [Fibroblast:cytosol]
521. IL4 [Fibroblast:extracellular] -> MMP2 [Fibroblast:cytosol]
522. MMP8 [Fibroblast:extracellular] -> IL13RA2 [Fibroblast:membrane]
523. IFNG [Fibroblast:extracellular] -> ICAM1 [Fibroblast:membrane]
524. ICAM1 [Fibroblast:membrane] -> Eosinophil accumulation i n asthma [Fibroblast:extracellular]
525. Eosinophil accumulation i n asthma [Fibroblast:extracellular] -> Inflammation in asthma [Fibroblast:extracellular]
526. ABCC5 [Fibroblast:membrane] -> ADP [Fibroblast:cytosol]
527. ABCC5 [Fibroblast:membrane] -> PO(,4)('3-) [Fibroblast:cytosol]
528. ABCC5 [Fibroblast:membrane] -> Hyaluronic acid [Fibroblast:extracellular]
529. TNFSF11 [Fibroblast:cytosol] -> Bone destruction [Fibroblast:extracellular]
530. UBA1 [Fibroblast:cytosol] -> UBE2N [Fibroblast:cytosol]
531. UBA1 [Fibroblast:cytosol] -> UBB;UBC [Fibroblast:cytosol]
532. UBE2N [Fibroblast:cytosol] -> TRAF6 [Fibroblast:cytosol]
533. UBE2N [Fibroblast:cytosol] -> UBB;UBC [Fibroblast:cytosol]
534. UBE2N [Fibroblast:cytosol] -> TRAF2 [Fibroblast:cytosol]
535. UBE2V1 [Fibroblast:cytosol] -> UBE2N [Fibroblast:cytosol]
536. IL1B [Fibroblast:cytosol] -> PDGFRA [Fibroblast:cytosol]
537. IL13RA2 [Fibroblast:cytosol] -> IL13 [Fibroblast:extracellular]
538. USP25 [Fibroblast:cytosol] -> TRAF5 [Fibroblast:cytosol]
539. USP25 [Fibroblast:cytosol] -> TRAF6 [Fibroblast:cytosol]
540. BTRC;CUL1; FBXW11;FBXW7; RBX1;SKP1;SKP2 [Fibroblast:cytosol] -> TRAF3IP2 [Fibroblast:cytosol]
541. BTRC;CUL1; FBXW11;FBXW7; RBX1;SKP1;SKP2 [Fibroblast:cytosol] -> NFKBIA;NFKBIB; NFKBIE [Fibroblast:nucleus]
542. BTRC;CUL1; FBXW11;FBXW7; RBX1;SKP1;SKP2 [Fibroblast:cytosol] -> UBB;UBC [Fibroblast:cytosol]
543. TBK1 [Fibroblast:cytosol] -> TRAF3IP2 [Fibroblast:cytosol]
544. NADPH oxidase [Fibroblast:cytosol] -> ROS production [Fibroblast:cytosol]
545. ROS production [Fibroblast:cytosol] -> Bacterial activity [Fibroblast:cytosol]
546. ROS production [Fibroblast:cytosol] -> MAPK1; MAPK3 [Fibroblast:nucleus]
547. ROS production [Fibroblast:cytosol] -> RELA;REL;NFKB1; RELB;NFKB2 [Fibroblast:nucleus]
548. ROS production [Fibroblast:cytosol] -> MAPK10;MAPK8; MAPK9 [Fibroblast:cytosol]
549. NGF [Fibroblast:cytosol] -> ACTA2 [Fibroblast:cytosol]
550. NGF [Fibroblast:cytosol] -> NTRK1 [Fibroblast:cytosol]
551. NTRK1 [Fibroblast:cytosol] -> MAPK11;MAPK12; MAPK13;MAPK14 [Fibroblast:nucleus]
552. MAPK11;MAPK12; MAPK13;MAPK14 [Fibroblast:nucleus] -> SMAD3 [Fibroblast:nucleus]
553. PTPN6 [Fibroblast:cytosol] -> STAT6 [Fibroblast:nucleus]
554. SMAD4 [Fibroblast:nucleus] -> SMAD2 [Fibroblast:nucleus]
555. SMAD4 [Fibroblast:nucleus] -> SMAD3 [Fibroblast:nucleus]
556. SMAD4 [Fibroblast:nucleus] -> SP1 [Fibroblast:nucleus]
557. L-Arginine [Fibroblast:cytosol] -> L-Citrulline [Fibroblast:cytosol]
558. L-Arginine [Fibroblast:cytosol] -> L-Ornithine [Fibroblast:cytosol]
559. L-Arginine [Fibroblast:cytosol] -> NO [Fibroblast:cytosol]
560. L-Arginine [Fibroblast:cytosol] -> Urea [Fibroblast:cytosol]
561. UDP-N-acetyl-D-glucosamine [Fibroblast:cytosol] -> UDP [Fibroblast:cytosol]
562. UDP-N-acetyl-D-glucosamine [Fibroblast:cytosol] -> Hyaluronic acid [Fibroblast:cytosol]
563. UDP-D-glucuronic acid [Fibroblast:cytosol] -> UDP [Fibroblast:cytosol]
564. UDP-D-glucuronic acid [Fibroblast:cytosol] -> Hyaluronic acid [Fibroblast:cytosol]
565. Phosphatidylcholine-specific phospholipase C [Fibroblast:cytosol] -> 1,2-Diacyglycerol [Fibroblast:cytosol]
566. Phosphatidylcholine-specific phospholipase C [Fibroblast:cytosol] -> Choline phosphate [Fibroblast:cytosol]
567. 1,2-diacyl-glycerol 3-phosphocholine [Fibroblast:cytosol] -> 1,2-Diacyglycerol [Fibroblast:cytosol]
568. 1,2-diacyl-glycerol 3-phosphocholine [Fibroblast:cytosol] -> Choline phosphate [Fibroblast:cytosol]
569. PtdIns(4,5)P2 [Fibroblast:cytosol] -> 1,2-Diacyglycerol [Fibroblast:cytosol]
570. PtdIns(4,5)P2 [Fibroblast:cytosol] -> IP3 [Fibroblast:cytosol]
571. PtdIns(4,5)P2 [Fibroblast:cytosol] -> PtdIns(3,4,5)P3 [Fibroblast:cytosol]
572. ATP [Fibroblast:cytosol] -> ADP [Fibroblast:cytosol]
573. ATP [Fibroblast:cytosol] -> PO(,4)('3-) [Fibroblast:cytosol]
574. ATP [Fibroblast:cytosol] -> Hyaluronic acid [Fibroblast:extracellular]
575. Fibroblast/myofibroblast proliferation in asthmatic airways [Fibroblast:extracellular] -> TGFB1 [Fibroblast:extracellular]
576. Th2 cytokine and TNF-alpha-induced profibrotic response in asthmatic airway fibroblast/myofibroblast [Fibroblast:extracellular] -> TGFB1 [Fibroblast:extracellular]
577. TGF-beta 1-mediated induction of EMT in normal and asthmatic airway epithelium [Fibroblast:extracellular] -> TGFB1 [Fibroblast:extracellular]
578. ADAM33 [Fibroblast:membrane] -> KITLG [Fibroblast:membrane]
579. Cell-matrix glycoconjugates [Fibroblast:extracellular] -> Extracellular matrix synthesis and remodeling [Fibroblast:extracellular]
580. Ca('2+) [Fibroblast:endoplasmic reticulum] -> Ca('2+) [Fibroblast:cytosol]
581. PTMs in IL-17-inducced CIKS-independent singaling pathway [Fibroblast:cytosol] -> MAPK10;MAPK8; MAPK9 [Fibroblast:cytosol]
582. PTMs in IL-17-inducced CIKS-independent singaling pathway [Fibroblast:cytosol] -> MAPK14;MAPK11; MAPK13;MAPK12 [Fibroblast:cytosol]
583. KNG1 [Fibroblast:cytosol] -> BDKRB1 [Fibroblast:cytosol]
584. BDKRB1 [Fibroblast:cytosol] -> COL1A1; COL1A2 [Fibroblast:cytosol]
585. Chitinase 3L3 [Fibroblast:cytosol] -> Inflammation [Fibroblast:cytosol]
586. O(,2) [Fibroblast:cytosol] -> L-Citrulline [Fibroblast:cytosol]
587. O(,2) [Fibroblast:cytosol] -> NO [Fibroblast:cytosol]
588. HNRNPD [Fibroblast:cytosol] -> PTGS2 [Fibroblast:cytosol]
589. Th17 cell differentiation [Fibroblast:extracellular] -> IL17A [Fibroblast:extracellular]
590. IL12B;IL23A [Fibroblast:extracellular] -> IL17A [Fibroblast:extracellular]
591. IL12B;IL23A [Fibroblast:extracellular] -> IL17F [Fibroblast:extracellular]
592. IL21 [Fibroblast:extracellular] -> IL17A [Fibroblast:extracellular]
593. IL21 [Fibroblast:extracellular] -> IL17F [Fibroblast:extracellular]
594. ECM remodiling [Fibroblast:extracellular] -> Bone destruction [Fibroblast:extracellular]
595. Osteoclast differentiation [Fibroblast:extracellular] -> Bone destruction [Fibroblast:extracellular]

Genes: IL13, MMP8, IL17A, IL6, IL1B, IL17F, MMP1, MMP9, TNFSF11, MMP3, IL21, IL12B, IL23A, TGFB1, BGN, DCN, SERPINE1, TNC, THBS2, TGFB2, TGFB3, IL11, EDN1, IFNG, IL33, NGF, TNF, IL4, IL4R, IL13RA1, IL13RA2, IL17RA, IL17RC, LTB4R, LTB4R2, ABCC5, ITGA1, ITGA2, ITGA3, ITGA5, ITGB1, TGFBR1, TGFBR2, ADAM33, KITLG, EDNRA, ICAM1, IL1R1, TNFRSF1A, GRB2, ALOX15, ARG1, CCL17, CCL23, FCER2, CCL11, CCL26, HSD3B1, IGHE, IGHG4, NOS2, IL1RN, JAK1, JAK2, TYK2, RETNLB, SERPINB3, SERPINB4, PTPN6, SPRR2B, CCL2, FOXJ1, SCGB3A1, PRKCA, PRKCG, PRKD1, PRKCI, PRKD3, PRKD2, PRKCD, PRKCE, PRKCZ, PRKCH, PRKCB, PRKCQ, AKT1, AKT2, AKT3, ADCY9, ADCY5, ADCY2, ADCY7, ADCY3, ADCY1, ADCY4, ADCY6, ADCY8, CALM1, CALM2, CALM3, MAPK1, MAPK3, SPHK1, SOS1, SOS2, HRAS, RAF1, PTPN11, IRS1, PIK3R2, PIK3R1, PIK3R3, IRS2, PLCG1, MAP2K1, MAP2K2, PIK3CB, PIK3CD, PIK3CA, MUC5AC, GSK3B, DEFB4A, DEFB4B, CCL7, LCN2, PTGS2, CCL20, TRAF3IP2, IKBKG, MAP3K7, TRAF6, CXCL5, CHUK, IKBKB, FOS, ATF2, FOSB, JUN, FOSL1, JUND, FOSL2, JUNB, CSF3, CXCL6, CSF2, CXCL1, MUC5B, CXCL8, MAP2K3, MAPK14, MAPK11, MAPK13, MAPK12, MAP2K6, MAP3K14, MAPK10, MAPK8, MAPK9, TNIP2, MAP3K8, TRAF2, TRAF5, UBB, UBC, UBE2N, RELA, REL, NFKB1, RELB, NFKB2, IKBKE, MAP3K3, MAP2K4, TAB1, TAB2, UBA1, UBE2V1, TRAF4, BTRC, CUL1, FBXW11, FBXW7, RBX1, SKP1, SKP2, TRAF3, SRSF1, TBK1, USP25, DUSP1, MIR101-2, MIR101-1, RPS6KA1, RPS6KA2, RPS6KA3, JAK3, STAT2, PDPK1, MAPKAPK2, RAC1, SYK, HNRNPD, CAMK2A, CAMK2B, CAMK2D, CAMK2G, NOS3, NOS1, RAPGEF3, GNA15, PLCB3, PLCB4, PLCB2, PLCB1, GNAI1, GNAI2, GNAI3, GNAO1, GNAZ, GNB1, GNB2, GNB3, GNB4, GNB5, GNG10, GNG11, GNG12, GNG13, GNG2, GNG3, GNG4, GNG5, GNG7, GNG8, GNGT1, GNGT2, GNA11, GNAQ, PIK3CG, PIK3R5, NCF1, RAP1A, COL1A1, COL1A2, MMP13, MMP2, CEP295NL, TIMP2, COL4A1, COL5A1, FN1, HAS1, HAS2, COL3A1, TIMP1, TIMP3, ATP8A2, WDTC1, ACTA2, BDKRB1, PDGFRA, PTGS1, IL2RG, PDGFA, NTRK1, NSMAF, KNG1, ITPR1, ITPR2, ITPR3, STAT1, STAT3, STAT5A, STAT5B, STAT6, SOCS1, ODC1, ELK1, MYC, CEBPB, CEBPD, SP1, NFKBIA, NFKBIB, NFKBIE, STAT4, SMAD3, SMAD2, SMAD4, ETS1